# centriolar protein POC1
KEGG ortholog K16482
Symbol: POC1

## Diseases
- Cone-rod dystrophy and cone dystrophy (H00481)
- Syndromic disorder with short stature (H02481)

## Functional classification
- KEGG Orthology (KO) > Brite Hierarchies > Protein families: genetic information processing > Chromosome and associated proteins
- KEGG Orthology (KO) > Brite Hierarchies > Protein families: signaling and cellular processes > Cilium and associated proteins
- Chromosome and associated proteins > Eukaryotic type > Centrosome formation proteins > Centriole proteins
- Cilium and associated proteins > Primary cilia and associated proteins > Other primary cilia associated proteins

## Genes in model organisms
- Homo sapiens (human): POC1B-DUSP6, POC1A, POC1B
- Mus musculus (house mouse): Poc1b, Poc1a
- Drosophila melanogaster (fruit fly): Poc1
- Rattus norvegicus (rat): Poc1b, Poc1a
- Danio rerio (zebrafish): poc1b, poc1a

## References
- Pearson CG et al. Basal body stability and ciliogenesis requires the conserved component Poc1. J Cell Biol 187:905-20 (2009) doi:10.1083/jcb.200908019
